N-acetylmuramate degradation in Bacillus anthracis

Class: Amino-sugar metabolism

Member: N-acetylmuramic acid 6-phosphate etherase, gene murQ (BA_0822), UniProt Q81UP1, EC 4.2.1.126
  N-acetyl-D-muramate 6-phosphate + H2O = N-acetyl-D-glucosamine 6-phosphate + (R)-lactate [RHEA:26410]
  Evidence for the pathway: by sequence model
